Pathway figure: TGFB signaling pathway
Paper: Signal transduction inhibitors in treatment of myelodysplastic syndromes. Lohith Bachegowda, et al. J Hematol Oncol. 2013;6:50-50. PMC3716523, F4
Possible Homo sapiens genes, matched automatically to the figure's text: SMAD2, SMAD7, SMAD4, TF

Caption: TGF-β signaling pathway. TGF-β receptors after binding with the TGF-β ligand, forms a receptor- ligand complex. This dimerization activates the kinase domain of Type I receptor. The activated Type 1 receptor kinase further activates the downstream smad complexes to regulate gene transcription. LY2157299 inhibits the TGF-β receptor I kinase and can reverse the cellular effects of TGF- β signaling pathway in hematopoietic cells.
